Dyrk1a
Rattus norvegicus, iPTMnet

Note: the organism is that of the substrates

Substrates (phosphorylation sites) (2):
- Dyrk1a (dual specificity tyrosine phosphorylation regulated kinase 1A): Y219 (UniProt); Y319 (UniProt); Y321 (UniProt); PMID 8631952
- Dnm1 (dynamin 1): S857 (RLIMS-P); PMID 15287745
